CRYGA: innate immunity interactions
Curated in InnateDB. Organism: Homo sapiens.

EGR1 interacts with CRYGA (physical association; CRYGA dna). chromatin immunoprecipitation assay, prostate cancer cell line, PMID 19032775